Regulon: T-box(Trp) regulon
Species: Streptococcus mitis B6
Database: RegPrecise 3
Biological process: Amino acid metabolism
Effector: Trp-tRNA
Regulator family: RF00230
Regulog: T-box(Trp) - Streptococcaceae
Regulator type: RNA regulatory element
Size: 3 genes in 1 operons
Method: comparative genomics reconstruction; positions are relative to the first gene's start codon

Regulated operons:
Operon trpX-trpY-trpZ
  Element: TAACCATTCAGAAAA... at -328 (score 104.9)
  trpX (smi_0988): Predicted ABC transporter for tryptophane, substrate-binding protein TrpX
  trpY (smi_0989): Predicted ABC transporter for tryptophane, permease protein TrpY
  trpZ (smi_0990): Predicted ABC transporter for tryptophane, ATP-binding protein TrpZ
